Ortholog: CsoR family transcriptional regulator, copper-sensing transcriptional repressor
KEGG ortholog K21600
Symbol: csoR, ricR

Functional classification
* KEGG Orthology (KO) > Brite Hierarchies > Protein families: genetic information processing > Transcription factors
* Transcription factors > Prokaryotic type > Other transcription factors > Others

Genes in model organisms
* Bacillus subtilis subsp. subtilis 168: csoR
* Mycobacterium tuberculosis H37Rv: Rv0190, csoR
* Synechocystis sp. PCC 6803: sll0176

Cross-references
* COG: COG1937

References
* Festa RA et al. A novel copper-responsive regulon in Mycobacterium tuberculosis. Mol Microbiol 79:133-48 (2011) doi:10.1111/j.1365-2958.2010.07431.x
